APPL1 (Homo sapiens): relations recorded in Comparative Toxicogenomics Database
This database curates links between chemicals and genes. Its gene-to-gene pairs are inferred by rule, often only because both genes are linked to the same chemical, so the cited papers may not show a direct effect.

APPL1 has its expression controlled by INS [PMID 28628672].
APPL1 is affected by 2,2',4,4'-Tetrabromodiphenyl ether [PMID 31675489]; 2,4,6-tribromophenol [PMID 31675489]; 2,4-dibromophenyl 2,4,6-tribromophenyl ether [PMID 31675489]; 3,3',5,5'-tetrabromobisphenol A [PMID 31675489]; 3-isobutyl-1-methyl-7H-xanthine [PMID 28628672]; 4,4'-sulfonyldiphenol [PMID 28628672]; Arsenic [PMID 25304211]; Copper [PMID 20971185]; Cuprizon [PMID 34122009]; FR900359 [PMID 37730182]; N(alpha)-methyl-L-tryptophan [PMID 31054353]; aristolochic acid A [PMID 33212167]; atrazine [PMID 22378314]; benzo[a]pyrene [PMID 33278487]; bisphenol A [PMID 28628672, 31601247, 31675489, 33376534]; cadmium dichloride [PMID 24527689]; caffeine [PMID 35688186]; cisplatin [PMID 27392435]; decabromodiphenyl ether [PMID 31675489]; dexamethasone [PMID 28628672]; diethylstilbestrol [PMID 36621641]; doxorubicin [PMID 29803840]; fulvestrant [PMID 31601247]; geraniol [PMID 27683099]; haloperidol [PMID 34122009].
APPL1 is affected by indometacin [PMID 28628672]; ivermectin [PMID 32959892]; methyl methanesulfonate [PMID 23649840]; pesticide [PMID 28396702]; sodium arsenite [PMID 30528433]; sunitinib [PMID 31533062]; tert-butyl hydroperoxide [PMID 15336504]; torcetrapib [PMID 23228038]; uranium atom [PMID 15672453]; valproic acid [PMID 25979313].